Selenocysteinyl-tRNA(Sec) biosynthesis in Heliobacterium modesticaldum (strain ATCC 51547 / Ice1)

Class: Aminoacyl-tRNA biosynthesis

Sub-pathway: L-seryl-tRNA(Sec) from L-serine and tRNA(Sec)
Step 1 of 1: Serine--tRNA ligase, gene serS (Helmi_10860), UniProt B0TAQ9, EC 6.1.1.11
  tRNA(Ser) + L-serine + ATP = L-seryl-tRNA(Ser) + AMP + diphosphate + H(+) [RHEA:12292]
  tRNA(Sec) + L-serine + ATP = L-seryl-tRNA(Sec) + AMP + diphosphate + H(+) [RHEA:42580]
  Location: Cytoplasm
  Function: Catalyzes the attachment of serine to tRNA(Ser). Is also able to aminoacylate tRNA(Sec) with serine, to form the misacylated tRNA L-seryl-tRNA(Sec), which will be further converted into selenocysteinyl-tRNA(Sec).
  Evidence for the pathway: by sequence model
